Organism: Campylobacter jejuni subsp. jejuni serotype O:6 (strain 81116 / NCTC 11828)

Sub-pathway: L-threonine from L-aspartate
Step 4 of 5: Homoserine kinase, gene thrB (C8J_0127), UniProt A8FJT9, EC 2.7.1.39
  L-homoserine + ATP = O-phospho-L-homoserine + ADP + H(+) [RHEA:13985]
  Location: Cytoplasm
  Evidence for the pathway: by sequence model

Pathway: L-threonine biosynthesis (amino-acid biosynthesis) in Campylobacter jejuni subsp. jejuni serotype O:6 (strain 81116 / NCTC 11828).
